# intracellular intercellular related
Organism: Homo sapiens
Source: OmniPath, functional category of intercellular communication

Members (205):
- ABI1, ABI2, ABI3, ACTB, ACTN1, AJUBA, ANKRD28, ARC, ARHGAP4, ARHGAP45, ARPC2, BCAR1, CASS4, CAV1, CAVIN1, CAVIN2, CAVIN3, CAVIN4, CFL1, CIB1, CIB2, CLTA, CLTB, CLTC, CLTCL1, COLGALT1, COLGALT2, CORO1B, CORO2A, CRK, CRKL, CSRP1, CTTN, DBH, DYSF, ELMO1, ELMO2, ELMO3, ENAH, EPB41, EPB41L1, EPB41L2, EPB41L3, EPB41L4A, EPB41L4B, EPB41L5, EZR, FABP3, FARP1, FARP2
- FBLIM1, FCHO1, FCHO2, FCHSD1, FCHSD2, FER, FER1L5, FER1L6, FERMT1, FERMT2, FERMT3, FES, FHL2, FLNA, FLOT1, FLOT2, FNBP1, FNBP1L, FRMD1, FRMD3, FRMD4A, FRMD4B, FRMD5, FRMD6, FRMD7, FRMD8, FRMPD1, FRMPD2, FRMPD3, FRMPD4, GAB1, GAS7, GRB2, GRB7, HAX1, HDC, IRF1, IRF2, IRF3, IRF4, IRF5, IRF6, IRF7, IRF8, IRF9, IRS1, ITGB1BP1, JAK1, JAK2, JPH1
- JPH2, JPH3, JPH4, KEAP1, KRIT1, LASP1, LDB3, LIMS1, LIMS2, LPP, LPXN, MACF1, MAGI1, MAPK8IP3, MARCKS, MPP7, MSN, MYH9, MYLIP, MYO10, MYO15A, MYO15B, MYO7A, MYO7B, MYOF, MYOM1, NCK2, NDEL1, NEDD9, NEXN, NF2, NISCH, NOSTRIN, NUDT16L1, OSTF1, OTOF, PACSIN1, PACSIN2, PACSIN3, PALLD, PALS1, PARVA, PARVB, PARVG, PFN1, PKP1, PKP2, PKP3, PLEC, PLEKHH1
- PLEKHH2, PLEKHH3, PPFIA1, PSTPIP1, PSTPIP2, PTGS2, PTK2, PTK2B, PTPN13, PTPN14, PTPN21, PTPN3, PTPN4, PXN, RACK1, RDX, SDCBP, SH2B1, SH3KBP1, SHARPIN, SHC1, SMPX, SORBS1, SORBS2, SORBS3, SRCIN1, SRGAP1, SRGAP2, SRGAP2B, SRGAP2C, SRGAP3, SVIL, SYNM, TES, TGFB1I1, TJP1, TJP2, TJP3, TLN1, TLN2, TNS1, TNS2, TRIP10, TRIP6, TSPAN1, TUBA1A, TUBA1B, TUBA4A, TUBA8, TYK2
- VASP, VCL, VIM, ZFYVE21, ZYX